A compound

[Properties]
Formula: C17H27N5O16P2
Exact mass: 619.0928
Mol weight: 619.37

[Reactions]
this compound <=> ADP-L-glycero-beta-D-manno-heptose (R05176, EC 5.1.3.20)
ATP + D-glycero-beta-D-manno-Heptose 1-phosphate <=> Diphosphate + this compound (R05644, EC 2.7.7.70)

[Pathways]
O-Antigen nucleotide sugar biosynthesis (map00541)
Metabolic pathways (map01100)
Biosynthesis of nucleotide sugars (map01250)

[Modules]
ADP-LDmanHep biosynthesis, sedoheptulose-7P => ADP-LDmanHep (M00064)

[Classification]
Nucleotide sugars [br08020.html] > Monosaccharides vs nucleotides

Name of this compound: ADP-D-glycero-beta-D-manno-heptose
KEGG compound C06397

[Comment]
ADP-L-glycero-beta-D-manno-heptose

[Cross-references]
PubChem: 8633
ChEBI: 16693
J-GLOBAL: J1.982.936G
